Organism: Mus musculus

Ligands in cell-cell communication lists:
Il19 (Interleukin-19): listed by Baccin 2020, Cain 2020, CellTalkDB, ConnectomeDB2025, NicheNet v1, Skelly 2018, Yuzwa 2016; inferred from the human pair; Interleukin; secreted ligand; curators' verdict: not expressed; PMID 12974481, 11564763, 12351624
Il20 (Interleukin-20): listed by Baccin 2020, Cain 2020, CellTalkDB, ConnectomeDB2025, NicheNet v1, Skelly 2018, Yuzwa 2016; inferred from the human pair; Interleukin; secreted ligand; curators' verdict: not expressed; PMID 12974481, 11163236, 11564763, 12351624, 14580208
Il24 (Interleukin-24): listed by Baccin 2020, Cain 2020, CellTalkDB, ConnectomeDB2025, NicheNet v1, Skelly 2018, Yuzwa 2016; inferred from the human pair; Interleukin; secreted ligand; curators' verdict: not expressed; PMID 12974481, 11564763, 11706020, 12351624, 20061404
H2-Bl: listed by NicheNet v1; predicted
Nmu (Neuromedin-U): listed by NicheNet v1; predicted

Receptor: Il20rb